Pathway: iron-sulfur cluster biosynthesis
Organism: Wigglesworthia glossinidia brevipalpis

Class: Cofactor biosynthesis

Member: Cysteine desulfuration protein SufE, gene sufE (WIGBR3560), UniProt Q8D2J8
  Location: Cytoplasm
  Function: Participates in cysteine desulfuration mediated by SufS. Cysteine desulfuration mobilizes sulfur from L-cysteine to yield L-alanine and constitutes an essential step in sulfur metabolism for biosynthesis of a variety of sulfur-containing biomolecules. Functions as a sulfur acceptor for SufS, by mediating the direct transfer of the sulfur atom from the S-sulfanylcysteine of SufS, an intermediate product of cysteine desulfuration process.
  Evidence for the pathway: by sequence model
Member: Cysteine desulfurase, gene sufS (WIGBR3570), UniProt Q8D2J7, EC 2.8.1.7, 4.4.1.16
  (sulfur carrier)-H + L-cysteine = (sulfur carrier)-SH + L-alanine [RHEA:43892]
  L-selenocysteine + AH2 = hydrogenselenide + L-alanine + A + H(+) [RHEA:11632]
  Cofactors: pyridoxal 5'-phosphate
  Location: Cytoplasm
  Evidence for the pathway: by sequence model
